Defective MAOA causes BRUNS

Organism: Homo sapiens
Source: Reactome R-HSA-5579012

Amine oxidase (flavin-containing) A (MAOA) catalyses the oxidative deamination of biogenic and dietary amines, the regulation of which is critical for mental state homeostasis. MAOA, located on the mitochondrial outer membrane and requiring FAD as cofactor (Weyler 1989), preferentially oxidises biogenic amines such as 5-hydroxytryptamine (5HT), dopamine, noradrenaline and adrenaline. Defects in MAOA can cause Brunner syndrome (BRUNS; MIM:300615), a form of X-linked non-dysmorphic mild mental retardation. Male patients are affected by mild mental retardation and exhibit abnormal behaviour, including impulsive aggression (Brunner et al. 1993, Shih et al. 1999, Shih 2004).
References, PMID: 14697877, 10389141, 8211186

Parent pathway: Metabolic disorders of biological oxidation enzymes

Steps:

Reaction 1: Defective MAOA does not oxidatively deaminate 5HT
Failed reaction: it does not take place, and no products form. Normal inputs: 5HT + O2 + H2O
Location: cytosol
Defective catalyst: MAOA Q296*:FAD [mitochondrial outer membrane], lacking its normal primary methylamine oxidase activity (EC 1.4.3.21)
Amine oxidase (flavin-containing) A (MAOA) catalyses the oxidative deamination of biogenic and dietary amines, the regulation of which is critical for mental state homeostasis. MAOA, located on the mitochondrial outer membrane and requiring FAD as cofactor, preferentially oxidises biogenic amines such as 5-hydroxytryptamine (5HT), dopamine, noradrenaline and adrenaline. Defects in MAOA can cause Brunner syndrome (BRUNS; MIM:300615), a form of X-linked non-dysmorphic mild mental retardation. Male patients are affected by mild mental retardation and exhibit abnormal behaviour, including impulsive aggression. A mutation that causes BRUNS is Q296* (Brunner et al. 1993).
Where:
  5HT = serotonin(1+)
  MAOA Q296*:FAD = complex of FAD(3-), MAOA Q296*
References, PMID: 8211186

Genes (1): MAOA